Reactions and enzymes of one metabolic pathway
- L-ribulose-5-phosphate 4-epimerase (EC 5.1.3.4) [Escherichia coli K-12 araD, sgbE, ulaF; Bacillus subtilis subsp. subtilis str. 168 araD]: L-Ribulose 5-phosphate = D-xylulose 5-phosphate
   note: natural substrates
   ids: KEGG R05850; MetaCyc RIBULPEPIM-RXN; SABIO-RK 67; BRENDA BR198
- L-ribulose-5-phosphate 3-epimerase (EC 5.1.3.22) [Escherichia coli K-12 sgbU, ulaE]: L-ribulose 5-phosphate = L-xylulose 5-phosphate
   note: natural substrates
   ids: KEGG R03244; MetaCyc LXULRU5P-RXN; BRENDA BR48549
- UDP-glucuronate 4-epimerase (EC 5.1.3.6) [Arabidopsis thaliana GAE1, GAE2, GAE3, GAE4, GAE5, GAE6]: UDP-glucuronate = UDP-D-galacturonate
   note: natural substrates
   ids: KEGG R01385; MetaCyc UDP-GLUCURONATE-4-EPIMERASE-RXN; SABIO-RK 1585; BRENDA BR200
-  (EC 3.2.1); glucuronosyltransferase (EC 2.4.1.17) [Homo sapiens UGT1A10, UGT1A1, UGT1A3, UGT1A4, UGT1A5, UGT1A6, UGT1A7, UGT1A8, UGT1A9, UGT2A1, UGT2A2, UGT2A3; Mus musculus Ugt1a1, Ugt1a2, Ugt1a6, Ugt1a7, Ugt1a9, Ugt2a1, Ugt2a2, Ugt2a3, Ugt2b17; Arabidopsis thaliana IPUT1]: UDP-glucuronate + H2O <=> UDP + D-Glucuronate
   note: natural substrates
   ids: KEGG R08615; MetaCyc RXN3DJ-64
- glucuronosyltransferase (EC 2.4.1.17) [Homo sapiens UGT1A10, UGT1A1, UGT1A3, UGT1A4, UGT1A5, UGT1A6, UGT1A7, UGT1A8, UGT1A9, UGT2A1, UGT2A2, UGT2A3; Mus musculus Ugt1a1, Ugt1a2, Ugt1a6, Ugt1a7, Ugt1a9, Ugt2a1, Ugt2a2, Ugt2a3, Ugt2b17; Arabidopsis thaliana IPUT1]: UDP-glucuronate + ROH <=> UDP + beta-D-Glucuronoside
   note: natural substrates
   ids: KEGG R01383
- 3-dehydro-L-gulonate 2-dehydrogenase (EC 1.1.1.130) [Escherichia coli K-12 dlgD]: 3-dehydro-L-gulonate + NADP+ = (4R,5S)-4,5,6-trihydroxy-2,3-dioxohexanoate + NADPH + H+
   note: NAD+ (see R02637); natural substrates
   ids: KEGG R02639; MetaCyc 3-DEHYDRO-L-GULONATE-2-DEHYDROGENASE-RXN; BRENDA BR29197
- 3-dehydro-L-gulonate 2-dehydrogenase (EC 1.1.1.130) [Escherichia coli K-12 dlgD]: 3-dehydro-L-gulonate + NAD+ = (4R,5S)-4,5,6-trihydroxy-2,3-dioxohexanoate + NADH + H+
   note: NADP+ (see R02639); natural substrates
   ids: KEGG R02637; MetaCyc 3-DEHYDRO-L-GULONATE-2-DEHYDROGENASE-RXN_WOP,RXN0-703; BRENDA BR29197_WOP
- L-xylulokinase (EC 2.7.1.53) [Escherichia coli K-12 lyx]; no enzyme assigned: 3-Dehydro-L-gulonate + ATP <=> 3-Dehydro-L-gulonate 6-phosphate + ADP
   note: natural substrates
   ids: KEGG R07127; MetaCyc RXN0-704
- glucuronate reductase (EC 1.1.1.19) [Homo sapiens AKR1A1; Mus musculus Akr1a1]; alcohol dehydrogenase (NADP+) (EC 1.1.1.2) [Homo sapiens AKR1A1, AKR7A3; Mus musculus Akr1a1; Saccharomyces cerevisiae S288C ADH6, ADH7, YPR1; Escherichia coli K-12 ahr, dkgA, dkgB, gpr, yahK, yeaE, yqhD]; glucuronolactone reductase (EC 1.1.1.20) [Homo sapiens AKR1A1; Mus musculus Akr1a1]; uronate dehydrogenase (EC 1.1.1.203); aldose reductase (EC 1.1.1.21) [Homo sapiens AKR1B1; Mus musculus Akr1b7, Akr1b8, Akr1b1; Saccharomyces cerevisiae S288C GRE3]: L-gulono-1,4-lactone + NADP+ = D-glucurono-3,6-lactone + NADPH + H+
   note: natural substrates
   ids: KEGG R03183; MetaCyc GLUCURONOLACTONE-REDUCTASE-RXN; SABIO-RK 3012; BRENDA BR29249
-  (EC SPONTANEOUS); L-gulonolactone oxidase (EC 1.1.3.8) [Mus musculus Gulo; Arabidopsis thaliana GULLO1, GULLO2, GULLO3, GULLO4, GULLO5, GULLO6, GULLO7]: L-gulono-1,4-lactone + O2 = L-xylo-hex-2-ulono-1,4-lactone + H2O2
   note: first step of two-step reaction (see R10053, R03184+R00647); The product spontaneously isomerizes to L-ascorbate. While most higher animals can synthesize ascorbic acid, primates and guinea pigs cannot |CITS: [8175804]|.; natural substrates
   ids: KEGG R03184; MetaCyc L-GULONOLACTONE-OXIDASE-RXN; BRENDA BR47365
- gluconolactonase (EC 3.1.1.17) [Homo sapiens RGN; Mus musculus Rgn]; 1,4-lactonase (EC 3.1.1.25): L-gulono-1,4-lactone + H2O = L-gulonate
   note: natural substrates
   ids: KEGG R02933; MetaCyc RXN-8783; SABIO-RK 2792; BRENDA BS401264
- UDP-glucose 6-dehydrogenase (EC 1.1.1.22) [Homo sapiens UGDH; Mus musculus Ugdh; Escherichia coli K-12 ugd; Arabidopsis thaliana UGD1, UGD2, UGD3, UGD4; Bacillus subtilis subsp. subtilis str. 168 tuaD, ytcA, ywqF]: UDP-alpha-D-glucose + 2 NAD+ + H2O = UDP-alpha-D-glucuronate + 2 NADH + 2 H+
   note: natural substrates
   ids: KEGG R00286; MetaCyc UGD-RXN; SABIO-RK 784,8582; BRENDA BR29260
- D-arabinose 1-dehydrogenase (NAD+) (EC 1.1.1.116) [Saccharomyces cerevisiae S288C ARA2]; D-xylose 1-dehydrogenase (EC 1.1.1.175); L-arabinose 1-dehydrogenase [NAD(P)+] (EC 1.1.1.376); L-arabinose 1-dehydrogenase (EC 1.1.1.46); D-galactose 1-dehydrogenase (EC 1.1.1.48): L-arabinose + NAD+ = L-arabinono-1,4-lactone + NADH + H+
   note: natural substrates
   ids: KEGG R01757; MetaCyc L-ARABINOSE-1-DEHYDROGENASE-RXN,RXN-8774_WOP; SABIO-RK 1856; BRENDA BR29309,BR51098_WOP
- 2-dehydro-3-deoxy-L-pentonate aldolase (EC 4.1.2.18); 2-dehydro-3-deoxyglucarate aldolase (EC 4.1.2.20) [Escherichia coli K-12 garL]; 2-dehydro-3-deoxy-phosphogluconate/2-dehydro-3-deoxy-6-phosphogalactonate aldolase (EC 4.1.2.55): 2-Dehydro-3-deoxy-L-pentonate = pyruvate + glycolaldehyde
   note: natural substrates
   ids: KEGG R01784; MetaCyc 4.1.2.18-RXN; BRENDA BR349
- adenylyl-sulfate reductase (glutathione) (EC 1.8.4.9) [Arabidopsis thaliana APR1, APR2, APR3]; glutathione dehydrogenase (ascorbate) (EC 1.8.5.1) [Homo sapiens CLIC1, GSTO1, GSTO2; Mus musculus Clic1, Gsto1, Gsto2; Saccharomyces cerevisiae S288C GTO1, ECM4; Arabidopsis thaliana DHAR1, DHAR2, DHAR3, DHAR4]: 2 glutathione + dehydroascorbate = glutathione disulfide + ascorbate
   note: natural substrates
   ids: KEGG R01108; MetaCyc 1.8.5.1-RXN; SABIO-RK 1372; BRENDA BR36971
- galactarate dehydratase (EC 4.2.1.42) [Escherichia coli K-12 garD; Bacillus subtilis subsp. subtilis str. 168 garD]: galactarate = (2R,3S)-2,3-dihydroxy-5-oxohexanedioate + H2O
   note: natural substrates
   ids: KEGG R05608; MetaCyc GALACTARDEHYDRA-RXN; SABIO-RK 5206; BRENDA BR421
- glucuronate-1-phosphate uridylyltransferase (EC 2.7.7.44); UTP-monosaccharide-1-phosphate uridylyltransferase (EC 2.7.7.64) [Arabidopsis thaliana USP]: UTP + 1-phospho-alpha-D-glucuronate = diphosphate + UDP-alpha-D-glucuronate
   note: natural substrates
   ids: KEGG R01381; MetaCyc 2.7.7.44-RXN; SABIO-RK 1582; BRENDA BR48084,BS359895
-  (EC 2.7.7); UTP-monosaccharide-1-phosphate uridylyltransferase (EC 2.7.7.64) [Arabidopsis thaliana USP]; no enzyme assigned: UTP + D-galacturonic acid 1-phosphate = diphosphate + UDP-galacturonic acid
   note: enzyme not yet characterized; natural substrates
   ids: KEGG R02634; MetaCyc RXN-3; BRENDA BS385895
- GDP-L-galactose/GDP-D-glucose: hexose 1-phosphate guanylyltransferase (EC 2.7.7.69) [Arabidopsis thaliana VTC2, VTC5]: GDP-beta-L-galactose + alpha-D-mannose 1-phosphate = beta-L-galactose 1-phosphate + GDP-alpha-D-mannose
   note: natural substrates
   ids: KEGG R07678; MetaCyc RXN4FS-12; BRENDA BR49007
- L-threonate 3-dehydrogenase (EC 1.1.1.129); L-gulonate 3-dehydrogenase (EC 1.1.1.45) [Homo sapiens CRYL1; Mus musculus Cryl1]: L-threonate + NAD+ = 3-dehydro-L-threonate + NADH
   note: natural substrates
   ids: KEGG R03733; MetaCyc L-THREONATE-3-DEHYDROGENASE-RXN; SABIO-RK 3493; BRENDA BS187140
- beta-glucuronidase (EC 3.2.1.31) [Homo sapiens GUSB, KL; Mus musculus Gusb, Kl; Escherichia coli K-12 uidA]: a beta-D-glucuronoside + H2O = D-glucuronate + an alcohol
   note: general reaction; natural substrates
   ids: KEGG R01478; MetaCyc BETA-GLUCURONID-RXN; BRENDA BR2733
- D-arabinose 1-dehydrogenase (NAD+) (EC 1.1.1.116) [Saccharomyces cerevisiae S288C ARA2]; D-arabinose 1-dehydrogenase [NAD(P)+] (EC 1.1.1.117) [Saccharomyces cerevisiae S288C ARA1]; D-threo-aldose 1-dehydrogenase (EC 1.1.1.122) [Homo sapiens HSD17B14; Mus musculus Hsd17b14]; D-arabinose 1-dehydrogenase (NADP+) (EC 1.1.1.427): D-arabinose + NAD+ = D-arabinono-1,4-lactone + NADH + H+
   note: NADP+ (ec 1.1.1.117, see R01575); natural substrates
   ids: KEGG R01574; BRENDA BR29182
- L-xylose 1-dehydrogenase (EC 1.1.1.113); D-arabinose 1-dehydrogenase (NAD+) (EC 1.1.1.116) [Saccharomyces cerevisiae S288C ARA2]; D-arabinose 1-dehydrogenase [NAD(P)+] (EC 1.1.1.117) [Saccharomyces cerevisiae S288C ARA1]; galactose 1-dehydrogenase (NADP+) (EC 1.1.1.120) [Homo sapiens DHDH; Mus musculus Dhdh]; D-threo-aldose 1-dehydrogenase (EC 1.1.1.122) [Homo sapiens HSD17B14; Mus musculus Hsd17b14]; D-arabinose 1-dehydrogenase (NADP+) (EC 1.1.1.427); trans-1,2-dihydrobenzene-1,2-diol dehydrogenase (EC 1.3.1.20) [Homo sapiens AKR1C1, AKR1C2, DHDH; Mus musculus Dhdh]: D-arabinose + NADP+ = D-arabinono-1,4-lactone + NADPH + H+
   note: NAD+ (see R01574); natural substrates
   ids: KEGG R01575; BRENDA BR36704
- L-galactonolactone dehydrogenase (EC 1.3.2.3) [Arabidopsis thaliana GLDH]: L-galactono-1,4-lactone + 2 ferricytochrome c = L-ascorbate + 2 ferrocytochrome c + 2 H+
   note: the first step of two-step reaction (see R12144, R00640+R07679); natural substrates
   ids: KEGG R00640; SABIO-RK 1026,12316; BRENDA BR36836
- L-galactonolactone dehydrogenase (EC 1.3.2.3) [Arabidopsis thaliana GLDH]: Ascorbate + 2 Ferricytochrome c <=> Dehydroascorbate + 2 Ferrocytochrome c + 2 H+
   note: spontaneous   the second step of two-step reaction (see R12144, R00640+R07679); natural substrates, protein
   ids: KEGG R07679
- L-galactose 1-phosphate phosphatase (EC 3.1.3.93) [Arabidopsis thaliana HISN7, VTC4]; L-galactose 1-phosphate phosphatase (EC 3.1.3.B9): L-galactose 1-phosphate + H2O = L-galactose + phosphate
   note: natural substrates
   ids: KEGG R07674; MetaCyc RXNQT-4142; SABIO-RK 13655; BRENDA BR49908,BR50987
- inositol oxygenase (EC 1.13.99.1) [Homo sapiens MIOX; Mus musculus Miox; Arabidopsis thaliana MIOX1, MIOX2, MIOX4, MIOX5]: myo-Inositol + O2 = D-glucuronate + H2O
   note: natural substrates
   ids: KEGG R01184; BRENDA BR570
-  (EC 1.1.1); glucuronate reductase (EC 1.1.1.19) [Homo sapiens AKR1A1; Mus musculus Akr1a1]; alcohol dehydrogenase (NADP+) (EC 1.1.1.2) [Homo sapiens AKR1A1, AKR7A3; Mus musculus Akr1a1; Saccharomyces cerevisiae S288C ADH6, ADH7, YPR1; Escherichia coli K-12 ahr, dkgA, dkgB, gpr, yahK, yeaE, yqhD]; uronate dehydrogenase (EC 1.1.1.203); aldose reductase (EC 1.1.1.21) [Homo sapiens AKR1B1; Mus musculus Akr1b7, Akr1b8, Akr1b1; Saccharomyces cerevisiae S288C GRE3]; D-galacturonate reductase (EC 1.1.1.365): D-galacturonate + NADPH + H+ = L-galactonate + NADP+
   note: natural substrates
   ids: KEGG R07676; SABIO-RK 10012; BRENDA BS424745
- no enzyme assigned;  (EC 1.14): 2 Ascorbate + Acceptor <=> 2 Monodehydroascorbate + Reduced acceptor
   note: natural substrates, generic
   ids: KEGG R00645; MetaCyc RXN-10981
- no enzyme assigned: 2 Monodehydroascorbate + Acceptor <=> 2 Dehydroascorbate + Reduced acceptor
   note: natural substrates, generic
   ids: KEGG R03185
-  (EC 3.1.1); uronolactonase (EC 3.1.1.19): D-Glucuronolactone + H2O <=> D-Glucuronate
   note: natural substrates
   ids: KEGG R01483; MetaCyc RXN-14202
- aldehyde dehydrogenase (NAD+) (EC 1.2.1.3) [Homo sapiens ALDH1A1, ALDH1B1, ALDH3A2, ALDH3B2, ALDH7A1, ALDH9A1, ALDH2; Mus musculus Aldh1a1, Aldh1a7, Aldh1b1, Aldh3a2, Aldh3b2, Aldh3b3, Aldh7a1, Aldh9a1, Aldh2; Saccharomyces cerevisiae S288C ALD2, ALD3, HFD1; Arabidopsis thaliana ALDH22A1, ALDH2B4, ALDH2B7, ALDH2C4, ALDH3F1, ALDH3H1, ALDH3I1, ALDH7B4; Bacillus subtilis subsp. subtilis str. 168 ywdH, aldX, dhaS, aldY]: D-Glucuronolactone + NAD+ + 2 H2O <=> D-Glucarate + NADH + H+
   note: multi-step reaction; natural substrates, multi-step reaction
   ids: KEGG R02957; MetaCyc RXN-14225
- no enzyme assigned: Ascorbate + Oxygen + H2O <=> Threonate + Oxalate
   note: enzyme not yet characterized; natural substrates
   ids: KEGG R00646
- protein-Npi-phosphohistidine-L-ascorbate phosphotransferase (EC 2.7.1.194) [Escherichia coli K-12 ulaB]: Protein N(pi)-phospho-L-histidine + Ascorbate <=> Protein histidine + L-Ascorbate 6-phosphate
   note: natural substrates
   ids: KEGG R07671
-  (EC 5.1.3): GDP-L-gulose <=> GDP-L-galactose
   note: natural substrates
   ids: KEGG R07673
- glucuronokinase (EC 2.7.1.43) [Arabidopsis thaliana GLCAK1, GLCAK2]: ATP + D-glucuronate = ADP + 1-phospho-alpha-D-glucuronate
   note: natural substrates
   ids: KEGG R01476; MetaCyc GLUCURONOKINASE-RXN; BRENDA BR47426,BS353974
-  (EC 4.1.1): (4R,5S)-4,5,6-Trihydroxy-2,3-dioxohexanoate + H2O <=> L-Xylonate + CO2
   note: see R04784; natural substrates
   ids: KEGG R04515
-  (EC 4.1.1): (4R,5S)-4,5,6-Trihydroxy-2,3-dioxohexanoate + H2O <=> L-Lyxonate + CO2
   note: see R04515; natural substrates
   ids: KEGG R04784
- 3-dehydro-L-gulonate-6-phosphate decarboxylase (EC 4.1.1.85) [Escherichia coli K-12 sgbH, ulaD]: 3-dehydro-L-gulonate 6-phosphate + H+ = L-xylulose 5-phosphate + CO2
   note: natural substrates
   ids: KEGG R07125; MetaCyc RXN0-705; SABIO-RK 7628; BRENDA BR48551
- glucuronate reductase (EC 1.1.1.19) [Homo sapiens AKR1A1; Mus musculus Akr1a1]; alcohol dehydrogenase (NADP+) (EC 1.1.1.2) [Homo sapiens AKR1A1, AKR7A3; Mus musculus Akr1a1; Saccharomyces cerevisiae S288C ADH6, ADH7, YPR1; Escherichia coli K-12 ahr, dkgA, dkgB, gpr, yahK, yeaE, yqhD]; glucuronolactone reductase (EC 1.1.1.20) [Homo sapiens AKR1A1; Mus musculus Akr1a1]; uronate dehydrogenase (EC 1.1.1.203); aldose reductase (EC 1.1.1.21) [Homo sapiens AKR1B1; Mus musculus Akr1b7, Akr1b8, Akr1b1; Saccharomyces cerevisiae S288C GRE3]: L-gulonate + NADP+ = D-glucuronate + NADPH + H+
   note: natural substrates
   ids: KEGG R01481; SABIO-RK 11210; BRENDA BR29243
- L-arabinonolactonase (EC 3.1.1.15); xylono-1,4-lactonase (EC 3.1.1.68): L-arabinono-1,4-lactone + H2O = L-arabinonate
   note: natural substrates
   ids: KEGG R02526; MetaCyc L-ARABINONOLACTONASE-RXN; BRENDA BR10646
-  (EC SPONTANEOUS); L-gulonolactone oxidase (EC 1.1.3.8) [Mus musculus Gulo; Arabidopsis thaliana GULLO1, GULLO2, GULLO3, GULLO4, GULLO5, GULLO6, GULLO7]: Ascorbate <=> L-xylo-Hexulonolactone
   note: spontaneous   second step of two-step reaction (see R10053, R03184+R00647); |FRAME: L-GULONOLACTONE-OXIDASE-RXN "L-gulonolactone oxidase (EC 1.1.3.8)"| is microsomal flavoprotein (FAD) that produces |FRAME: CPD-329|. It's product spontaneously isomerizes to L-ascorbate.; natural substrates
   ids: KEGG R00647; MetaCyc RXN-8784
- GDP-mannose 3,5-epimerase (EC 5.1.3.18) [Arabidopsis thaliana At5g28840]: GDP-alpha-D-mannose = GDP-beta-L-galactose
   note: natural substrates
   ids: KEGG R00889; MetaCyc RXN-7772; SABIO-RK 9255; BRENDA BR193,BS934
- GDP-mannose 3,5-epimerase (EC 5.1.3.18) [Arabidopsis thaliana At5g28840]: GDP-alpha-D-mannose = GDP-beta-L-gulose
   note: natural substrates
   ids: KEGG R07672; MetaCyc RXN-7771; BRENDA BR53090
- D-arabinono-1,4-lactone oxidase (EC 1.1.3.37) [Saccharomyces cerevisiae S288C ALO1]: D-arabinono-1,4-lactone + O2 = dehydro-D-arabinono-1,4-lactone + H2O2
   note: natural substrates
   ids: KEGG R02715; MetaCyc 1.1.3.37-RXN; BRENDA BR1036
- D-arabinonolactonase (EC 3.1.1.30): D-arabinono-1,4-lactone + H2O = D-arabinonate
   note: natural substrates
   ids: KEGG R02714; MetaCyc D-ARABINONOLACTONASE-RXN; BRENDA BR11714
- L-ascorbate oxidase (EC 1.10.3.3) [Arabidopsis thaliana AAO]: 2 L-ascorbate + O2 = 2 L-dehydroascorbate + 2 H2O
   note: natural substrates
   ids: KEGG R00068; SABIO-RK 626; BRENDA BS289133
- D-threo-aldose 1-dehydrogenase (EC 1.1.1.122) [Homo sapiens HSD17B14; Mus musculus Hsd17b14]; L-galactose 1-dehydrogenase (EC 1.1.1.316) [Arabidopsis thaliana LGALDH]: L-galactose + NAD+ = L-galactono-1,4-lactone + NADH + H+
   note: natural substrates
   ids: KEGG R07675; MetaCyc RXN-1884; SABIO-RK 11177; BRENDA BR49634
-  (EC 1.6.5); monodehydroascorbate reductase (NADH) (EC 1.6.5.4) [Arabidopsis thaliana MDAR1, MDAR2, MDAR3, MDAR4, MDAR5]: NADH + H+ + 2 monodehydroascorbate = NAD+ + 2 ascorbate
   note: natural substrates
   ids: KEGG R00095; MetaCyc 1.6.5.4-RXN,RXN-3522_WOP; SABIO-RK 677; BRENDA BR36922
-  (EC SPONTANEOUS); L-ascorbate peroxidase (EC 1.11.1.11) [Arabidopsis thaliana APX1, APX2, APX3, APX5, APX6, APXS, APXT]: 2 monodehydroascorbate = L-ascorbate + L-dehydroascorbate
   note: spontaneous   second step of two-step reaction (R00644, R09540+R03186); In this reaction the ascorbyl radical anion |FRAME: CPD-318| undergoes a spontaneous disproportionation reaction producing |FRAME: L-DEHYDRO-ASCORBATE| and |FRAME: ASCORBATE| (in |CITS: [11020669][16784232][17222174]|).; natural substrates
   ids: KEGG R03186; MetaCyc RXN-3523; BRENDA BR49584
- glucarate dehydratase (EC 4.2.1.40) [Escherichia coli K-12 gudD; Bacillus subtilis subsp. subtilis str. 168 gudD]: D-glucarate = 5-dehydro-4-deoxy-D-glucarate + H2O
   note: natural substrates
   ids: KEGG R02752; MetaCyc GLUCARDEHYDRA-RXN; SABIO-RK 2632; BRENDA BR3394
- glucarate dehydratase (EC 4.2.1.40) [Escherichia coli K-12 gudD; Bacillus subtilis subsp. subtilis str. 168 gudD]: D-Glucarate <=> 2-Dehydro-3-deoxy-D-glucarate + H2O
   note: natural substrates
   ids: KEGG R08056
-  (EC 3.1.1): L-Ascorbate 6-phosphate + H2O <=> 3-Dehydro-L-gulonate 6-phosphate
   note: natural substrates
   ids: KEGG R07677; MetaCyc RXN0-5214
- L-Arabinonate dehydratase (EC 4.2.1.25); D-fuconate dehydratase (EC 4.2.1.67); L-fuconate dehydratase (EC 4.2.1.68) [Homo sapiens ENOSF1]: L-Arabinonate = 2-dehydro-3-deoxy-L-arabinonate + H2O
   note: natural substrates
   ids: KEGG R02522; MetaCyc L-ARABINONATE-DEHYDRATASE-RXN; BRENDA BR407
- Arabinonate dehydratase (EC 4.2.1.5); L-fuconate dehydratase (EC 4.2.1.68) [Homo sapiens ENOSF1]: D-Arabinonate = 2-dehydro-3-deoxy-D-arabinonate + H2O
   note: natural substrates
   ids: KEGG R03032; MetaCyc ARABINONATE-DEHYDRATASE-RXN; SABIO-RK 2881; BRENDA BR429
- no enzyme assigned; spontaneous reaction (EC 0.0.0.0); gluconolactonase (EC 3.1.1.17) [Homo sapiens RGN; Mus musculus Rgn]: H2O + L-dehydroascorbate = (4R,5S)-4,5,6-trihydroxy-2,3-dioxohexanoate
   note: natural substrates
   ids: KEGG R04785; MetaCyc RXN-21400; BRENDA BR52869
- L-gulonolactone oxidase (EC 1.1.3.8) [Mus musculus Gulo; Arabidopsis thaliana GULLO1, GULLO2, GULLO3, GULLO4, GULLO5, GULLO6, GULLO7]; L-galactonolactone oxidase (EC 1.3.3.12): L-galactono-1,4-lactone + O2 = L-ascorbate + H2O2
   note: natural substrates
   ids: KEGG R00643; MetaCyc 1.3.3.12-RXN; BRENDA BR36739
-  (EC 3.1.1); gluconolactonase (EC 3.1.1.17) [Homo sapiens RGN; Mus musculus Rgn]; xylono-1,4-lactonase (EC 3.1.1.68): L-galactono-1,4-lactone + H2O = L-galactonate
   note: natural substrates
   ids: KEGG R07680; MetaCyc RXN-11152; SABIO-RK 12111; BRENDA BS447662
- 5-dehydro-4-deoxyglucarate dehydratase (EC 4.2.1.41) [Bacillus subtilis subsp. subtilis str. 168 ycbC]: 5-Dehydro-4-deoxy-D-glucarate = 2,5-dioxopentanoate + H2O + CO2
   note: natural substrates
   ids: KEGG R02279; MetaCyc 4.2.1.41-RXN; SABIO-RK 2244; BRENDA BR420
- 2-dehydro-3-deoxyglucarate aldolase (EC 4.1.2.20) [Escherichia coli K-12 garL]: 5-dehydro-4-deoxy-D-glucarate = pyruvate + tartronate semialdehyde
   note: natural substrates
   ids: KEGG R02754; MetaCyc KDGALDOL-RXN; SABIO-RK 2633; BRENDA BS1714
- 2-dehydro-3-deoxyglucarate aldolase (EC 4.1.2.20) [Escherichia coli K-12 garL]: 2-dehydro-3-deoxy-D-glucarate = pyruvate + 2-hydroxy-3-oxopropanoate
   note: natural substrates
   ids: KEGG R03277; MetaCyc 4.1.2.20-RXN; BRENDA BR352
- 2-dehydro-3-deoxy-L-arabinonate dehydratase (EC 4.2.1.43): 2-dehydro-3-deoxy-L-arabinonate = 2,5-dioxopentanoate + H2O
   note: natural substrates
   ids: KEGG R02278; MetaCyc 4.2.1.43-RXN; BRENDA BR3395
- 2-dehydro-3-deoxy-D-arabinonate dehydratase (EC 4.2.1.141): 2-dehydro-3-deoxy-D-arabinonate = 2,5-dioxopentanoate + H2O
   note: natural substrates
   ids: KEGG R09186; MetaCyc RXN-8777; BRENDA BR50477
- succinate-semialdehyde dehydrogenase [NAD(P)+] (EC 1.2.1.16) [Saccharomyces cerevisiae S288C UGA2; Escherichia coli K-12 sad]; succinate-semialdehyde dehydrogenase (NAD+) (EC 1.2.1.24) [Homo sapiens ALDH2, ALDH5A1; Mus musculus Aldh2, Aldh5a1; Escherichia coli K-12 puuC; Arabidopsis thaliana ALDH5F1]; 2,5-dioxovalerate dehydrogenase (EC 1.2.1.26) [Bacillus subtilis subsp. subtilis str. 168 gucD]; aldehyde dehydrogenase (NAD+) (EC 1.2.1.3) [Homo sapiens ALDH1A1, ALDH1B1, ALDH3A2, ALDH3B2, ALDH7A1, ALDH9A1, ALDH2; Mus musculus Aldh1a1, Aldh1a7, Aldh1b1, Aldh3a2, Aldh3b2, Aldh3b3, Aldh7a1, Aldh9a1, Aldh2; Saccharomyces cerevisiae S288C ALD2, ALD3, HFD1; Arabidopsis thaliana ALDH22A1, ALDH2B4, ALDH2B7, ALDH2C4, ALDH3F1, ALDH3H1, ALDH3I1, ALDH7B4; Bacillus subtilis subsp. subtilis str. 168 ywdH, aldX, dhaS, aldY]: 2,5-dioxopentanoate + NADP+ + H2O = 2-oxoglutarate + NADPH + H+
   note: natural substrates
   ids: KEGG R00264; MetaCyc 25-DIOXOVALERATE-DEHYDROGENASE-RXN,RXN-8775; SABIO-RK 769; BRENDA BR29396
Gene names in square brackets are Swiss-Prot proteins with that EC number.

Pathway: Ascorbate and aldarate metabolism (KEGG pathway; reactions matched in BKMS-react)